inositol polyphosphate 1-phosphatase
KEGG ortholog K01107
Symbol: INPP1
EC: 3.1.3.57

Reactions catalysed:
  1D-myo-Inositol 1,4-bisphosphate + H2O <=> myo-Inositol 4-phosphate + Orthophosphate (R03393)
  1D-myo-Inositol 1,3,4-trisphosphate + H2O <=> D-myo-Inositol 3,4-bisphosphate + Orthophosphate (R03427)

Pathways:
  Inositol phosphate metabolism (map00562)
  Metabolic pathways (map01100)
  Phosphatidylinositol signaling system (map04070)

Modules:
  Inositol phosphate metabolism, Ins(1,3,4,5)P4 => Ins(1,3,4)P3 => myo-inositol (M00131)

Functional classification:
  Enzymes > 3. Hydrolases > 3.1  Acting on ester bonds > 3.1.3  Phosphoric-monoester hydrolases > 3.1.3.57  inositol-1,4-bisphosphate 1-phosphatase

Genes in model organisms:
  Homo sapiens (human): INPP1
  Mus musculus (house mouse): Inpp1
  Drosophila melanogaster (fruit fly): Ipp
  Rattus norvegicus (rat): Inpp1
  Danio rerio (zebrafish): inpp1

Cross-references:
  GO: 0004441

References:
  York JD et al. Cloning, heterologous expression, and chromosomal localization of human inositol polyphosphate 1-phosphatase. Proc Natl Acad Sci U S A 90:5833-7 (1993) PMID:8390685
